Berzins2022 - Crypthecodinium cohnii medium scale model (BioModels MODEL2112300001): Glycolysis / Gluconeogenesis
Organism: Crypthecodinium cohnii
16 reactions.

- D-Glyceraldehyde 3-phosphate <=> Glycerone phosphate in the cytoplasm. Triose-phosphate isomerase (EC 5.3.1.1), no gene assigned. Included by getKEGGModelForOrganism (using HMMs)
- 2-Phospho-D-glycerate <=> H2O + Phosphoenolpyruvate in the cytoplasm. Enolase (EC 4.2.1.11), no gene assigned. Included by getKEGGModelForOrganism (using HMMs)
- ATP + Pyruvate <=> ADP + Phosphoenolpyruvate in the cytoplasm. Pyruvate kinase (EC 2.7.1.40), no gene assigned. Included by getKEGGModelForOrganism (using HMMs)
- ATP + Oxaloacetate <=> ADP + CO2 + Phosphoenolpyruvate in the cytoplasm. Phosphoenolpyruvate carboxykinase (EC 4.1.1.49), no gene assigned. Included by getKEGGModelForOrganism (using HMMs)
- ATP + Orthophosphate + Pyruvate <=> Diphosphate + AMP + Phosphoenolpyruvate in the cytoplasm. Pyruvate,phosphate dikinase. (EC 2.7.9.1), no gene assigned. Included by getKEGGModelForOrganism (using HMMs)
- NAD+ + Orthophosphate + D-Glyceraldehyde 3-phosphate <=> NADH + H+ + 3-Phospho-D-glyceroyl phosphate in the cytoplasm. Glyceraldehyde-3-phosphate dehydrogenase (EC 1.2.1.12, 1.2.1.59), no gene assigned. Included by getKEGGModelForOrganism (using HMMs)
- ATP + 3-Phospho-D-glycerate <=> ADP + 3-Phospho-D-glyceroyl phosphate in the cytoplasm. Phosphoglycerate kinase (EC 2.7.2.3), no gene assigned. Included by getKEGGModelForOrganism (using HMMs)
- 2-Phospho-D-glycerate <=> 3-Phospho-D-glycerate in the cytoplasm. Phosphoglycerate mutase (EC 5.4.2.11, 5.4.2.12), no gene assigned. Included by getKEGGModelForOrganism (using HMMs)
- NADP+ + Ethanol => NADPH + H+ + Acetaldehyde in the cytoplasm. Ethanol:NADP+ oxidoreductase (EC 1.1.1.2, 1.1.1.71), no gene assigned. Included by getKEGGModelForOrganism (using HMMs)
- H2O + NAD+ + Acetaldehyde => NADH + Acetate + H+ in the cytoplasm. Acetaldehyde:NAD+ oxidoreductase (EC 1.2.1.3, 1.2.1.5), no gene assigned. Included by getKEGGModelForOrganism (using HMMs)
- ATP + CoA + Acetate => Diphosphate + AMP + Acetyl-CoA in the cytoplasm. Acetyl-CoA synthetase (EC 6.2.1.1), no gene assigned. Included by getKEGGModelForOrganism (using HMMs)
- Thiamin diphosphate + Acetaldehyde <=> 2-(alpha-Hydroxyethyl)thiamine diphosphate in the cytoplasm. TPP-dependent enzymatic reaction (EC 4.1.1.1), no gene assigned. Included by getKEGGModelForOrganism (using HMMs)
- Ethanol + NAD+ <=> Acetaldehyde + H+ + NADH in the mitochondrion. Alcohol dehydrogenase  reverse rxn  acetaldehyde   ethanol   mitochondrial (EC 1.1.1.1, 1.1.1.71), no gene assigned. Included by getKEGGModelForOrganism (using HMMs)
- Acetaldehyde + H2O + NADP+ <=> Acetate + H+ + NADPH in the mitochondrion. Aldehyde dehydrogenase  acetylaldehyde  NADP   mitochondrial (EC 1.2.1.4, 1.2.1.5, 1.2.1.-), no gene assigned. Included by getKEGGModelForOrganism (using HMMs)
- Acetate + ATP + CoA => Acetyl-CoA + AMP + Diphosphate in the mitochondrion. Acetyl CoA synthetase (EC 6.2.1.1), no gene assigned. Included by getKEGGModelForOrganism (using HMMs)
- NAD+ + Enzyme N6-(dihydrolipoyl)lysine <=> NADH + H+ + Enzyme N6-(lipoyl)lysine in the cytoplasm. enzyme N6-(dihydrolipoyl)lysine:NAD+ oxidoreductase (EC 1.8.1.4), no gene assigned. Included by getKEGGModelForOrganism (using HMMs)